Glioblastoma pharmacotherapy: A multifaceted perspective of conventional and emerging treatments (Review)
Glioblastoma pharmacotherapy: A multifaceted perspective of conventional and emerging treatments (Review). Ani-Simona Sevastre, et al. Exp Ther Med. 2021 Dec;22(6):1408. PMC8524703, F1

Glioblastoma multiforme signalling pathways. PDGFRA, platelet-derived growth factor receptor A; FGFR, fibroblast growth factor receptor; INSR, insulin receptor; NF1, neurofibromin 1; MAPK, mitogen-activated protein kinase; PIK3CA, phosphatidylinositol-4,5-bisphosphate 3-kinase catalytic subunit alpha; KRIT1, Krev interaction trapped; RTK, receptor tyrosin kinase; CDKN2A/B/C, cyclin-dependent kinase inhibitor 2A/B/C; CDK4/6, cyclin-dependent kinase 4/6; Rb1, retinoblastoma protein 1; MDM2/4, mouse double minute 2/4 homolog; KLLN, killin. Block arrow, inhibition; point arrow, pathway flow.

Possible Homo sapiens genes, matched automatically to the figure's text: EGFR, PDGFRA, CDKN2A, CDKN2B, CDKN2C, MDM2, NF1, PTEN, KRIT1, CDK4, CDK6, TP53, MDM4, MTOR, KLLN, RB1
Possible Mus musculus genes, matched automatically to the figure's text: Egfr, Pdgfra, Cdkn2a, Cdkn2b, Cdkn2c, Mdm2, Nf1, ras, Pten, Krit1, Cdk4, Cdk6, Mdm4, Mtor, Rb1
